NrdR regulon
Rhodococcus opacus B4, RegPrecise 3

Biological process: Deoxyribonucleotide biosynthesis
Effector: Deoxyribonucleotides
Regulator family: NrdR
Regulator locus tag: ROP_67760
Regulog: NrdR - Nocardiaceae
Regulator type: Transcription factor
Regulation mode: repressor
Size: 4 genes in 1 operons
Method: comparative genomics reconstruction; positions are relative to the first gene's start codon

Regulated operons:
Operon nrdH-nrdI-nrdE-nrdF
  Sites: TCACAACATCTCGGGT at -188 (score 4.2); CCACTAGGTGTAGTGT at -156 (score 4.9)
  nrdH (ROP_64920): Glutaredoxin-like protein NrdH, required for reduction of Ribonucleotide reductase class Ib
  nrdI (ROP_64930): Ribonucleotide reduction protein NrdI
  nrdE (ROP_64940): Ribonucleotide reductase of class Ib (aerobic), alpha subunit (EC 1.17.4.1) @ intein-containing
  nrdF (ROP_64950): Ribonucleotide reductase of class Ib (aerobic), beta subunit (EC 1.17.4.1)
